# hsa-miR-377-3p

Organism: Homo sapiens
Source: DIANA-TarBase

Experimentally supported targets (134):
ACVR1, ADAM17, ADCY6, ANKRD12, ANKRD13A, AP2M1, AP2S1, APC, ARFIP1, ARMCX3, ASPNAT, ATP11B, ATP6V0A1, ATP9A, ATXN2L, B4GALT6, BAZ2A, BICC1, BLTP1, BOD1L1, CBX5, CCN2, CDCA7L, CHD4, CHD9,
CIAPIN1, CLDN11, CLTA, COL1A2, COPB2, CPT1B, CRK, CSNK1G3, CYP1B1, DDX47, DIRAS1, DUSP14, ECE1, ECPAS, EEF1B2, EIF4EBP2, EPB41L4B, EPS15, ERRFI1, ETS1, EVC, FBXO11, FBXO21, FBXO30, FST,
G3BP1, GNG12, GOLGA8A, GOLGA8B, GPI, GPNMB, GPR157, GTPBP8, HAPSTR1, HIF1A, HNRNPDL, IRF9, IRS2, ITPRIP, KLF10, LGALS3BP, MAP2K3, MATR3, MOB1A, MOSPD1, MTERF2, MYCBP2, NEDD4, NFKBIZ, NR5A2,
OBSL1, ORMDL1, PAK1, PAK2, PER3, PHF10, PLBD2, PPP1R12B, PPP2R1A, PPP4R3B, PRKAR2A, PRKDC, PRPF38B, PRPS1, PSAP, PTGES, PUDP, PURA, PXDN, RAN, RBMS1, RHEBL1, RICTOR, RND3, RNF38,
SARAF, SBDS, SCAF11, SCRN1, SDCBP, SESN1, SGK1, SMIM3, SOD1, SOD2, SRSF1, STAT6, STC2, STK35, TGFBR2, THBS1, TM9SF3, TNFRSF21, TRMT1L, TTC17, TTC27, TULP4, UACA, UBE2E2, UBE4B,
UFD1, USP1, WDFY2, WDFY3, WDR82, ZBED4, ZFAND4, ZNF292, ZNF507
